Persistent infections through defective viral genome immunostimulation
Defective (interfering) viral genomes re-explored: impact on antiviral immunity and virus persistence. Tomaz B Manzoni, et al. Future Virol. 2018 Jul;13(7):493-503. PMC6136085, F2

Defective viral genome (DVGs) are sensed by the RIG-I-like receptors RIG-I and MDA5 and activate the downstream signaling component MAVS (1). MAVS signaling leads to the production of TNFR2, TRAF1, IFN, and TNF (2). IFN and TNF are secreted to act in an autocrine or paracrine manner (3). In DVG-high cells expressing TNFR2 and TRAF1, a prosurvival pathway is activated and virus persistence is established. In cells high in standard virus genome but with few or no DVGs the TNFR1 pathway is activated leading to cell death (4).IFN: Interferon; MAVS: Mitochondria antiviral-signaling protein.

Text mining of the figure suggests these Homo sapiens genes: TRAF1, TNF, MAVS
